Organism: Homo sapiens

Regulation collected from pathway and interaction resources:
E2F4 (Transcription factor E2F4) inhibits [this gene product] [ACSN, SPIKE; PMID 16135806, 18319725]
SYMPK (Symplekin) activates [this gene product] [SPIKE; PMID 10669729]
Signalling regulators without a cited paper, each activates [this gene product]: CLP1, CPSF7, NUDT21, PCF11 [Wang]
Binding partners, no direction known: BARD1 [BioGRID, HINT, HPRD, Lit-BM-17; PMID 18842000, 28634376, 10477523, 11257228, 20379136, 27591253]; CSTF3 [HINT, HPRD, Wang; PMID 29186539, 35177536, 10669729]; POLR2A [HINT, HPRD; PMID 11459828, 9002523]; TOLLIP [HINT, InnateDB, IntAct; PMID 21903422, 33961781]

Intercellular roles and location: intracellular

Target: CSTF1
Identifier: Q05048
Protein name: Cleavage stimulation factor subunit 1